(S)-(-)-Citronellal
KEGG compound C11384
Also called: (S)-3,7-Dimethyloct-6-enal

[Properties]
- Formula: C10H18O
- Exact mass: 154.1358
- Mol weight: 154.25

[Reactions]
- (-)-Citronellol + NADP+ <=> (S)-(-)-Citronellal + NADPH + H+ (R08085, EC 1.1.1.183)
- (S)-(-)-Citronellal + NAD+ + H2O <=> Citronellate + NADH + H+ (R08096, EC 1.2.1.-)
- (-)-Citronellol + NAD+ <=> (S)-(-)-Citronellal + NADH + H+ (R10126, EC 1.1.1.-)

[Pathways]
- Pinene, camphor and geraniol degradation (map00907)
- Microbial metabolism in diverse environments (map01120)

[Classification]
- Lipids > PR  Prenol lipids > PR01 Isoprenoids > PR0102 C10 isoprenoids (monoterpenes) > PR010201 Acyclic monoterpenoids
- Phytochemical compounds > Terpenoids > Monoterpenoids (C10) > Linear monoterpenes

[Cross-references]
- CAS: 5949-05-3
- PubChem: 13558
- ChEBI: 368
- LIPIDMAPS: LMPR0102010011
- KNApSAcK: C00010309
- NIKKAJI: J66.806K
